Pathway: ppGpp biosynthesis
Organism: Salmonella newport (strain SL254)

Class: Purine metabolism

Sub-pathway: ppGpp from GTP
Step 2 of 2: Guanosine-5'-triphosphate,3'-diphosphate pyrophosphatase, gene gppA (SNSL254_A4194), UniProt B4SZ25, EC 3.6.1.40
  guanosine 3'-diphosphate 5'-triphosphate + H2O = guanosine 3',5'-bis(diphosphate) + phosphate + H(+) [RHEA:13073]
  Function: Catalyzes the conversion of pppGpp to ppGpp. Guanosine pentaphosphate (pppGpp) is a cytoplasmic signaling molecule which together with ppGpp controls the 'stringent response', an adaptive process that allows bacteria to respond to amino acid starvation, resulting in the coordinated regulation of numerous cellular activities.
  Evidence for the pathway: by sequence model
